Pathway: pyruvate fermentation to lactate
Organism: Streptococcus pyogenes serotype M3 (strain ATCC BAA-595 / MGAS315)

Class: Fermentation

Sub-pathway: (S)-lactate from pyruvate
Step 1 of 1: L-lactate dehydrogenase, gene ldh (SpyM3_0809), UniProt P0DC18, EC 1.1.1.27
  (S)-lactate + NAD(+) = pyruvate + NADH + H(+) [RHEA:23444]
  Regulation: Allosterically activated by fructose 1,6-bisphosphate (FBP).
  Location: Cytoplasm
  Function: Catalyzes the conversion of lactate to pyruvate.
  Evidence for the pathway: by sequence model
